Relations of Homo sapiens USF1 in Comparative Toxicogenomics Database, through Pathway Commons

USF1 controls consumption of lipid [PMID 15985485].
USF1 is affected by Arsenic Trioxide [PMID 26046465]; FR900359 [PMID 37730182]; Resveratrol [PMID 23557933]; Vanadium [PMID 19000753]; aflatoxin B1 [PMID 27153756]; all-trans-retinoic acid [PMID 33167477]; amiodarone [PMID 19774075]; aristolochic acid A [PMID 33212167]; atrazine [PMID 22378314]; benzo[a]pyrene [PMID 22228805, 22316170, 27901495]; doxorubicin [PMID 29803840]; paracetamol [PMID 26690555, 29067470, 33387578]; valproic acid [PMID 29154799].